Organism: Bos taurus

Pathways
Cardiolipin Biosynthesis CL(16:1(9Z)/18:1(9Z)/18:2(9Z,12Z)/18:1(9Z)) (SMP0077912); Cardiolipin Biosynthesis CL(16:1(9Z)/18:1(9Z)/18:2(9Z,12Z)/18:2(9Z,12Z)) (SMP0077913); Cardiolipin Biosynthesis CL(16:1(9Z)/18:1(9Z)/20:4(5Z,8Z,11Z,14Z)/16:1(9Z)) (SMP0077914); Cardiolipin Biosynthesis CL(16:1(9Z)/18:1(9Z)/20:4(5Z,8Z,11Z,14Z)/18:1(11Z)) (SMP0077915); Cardiolipin Biosynthesis CL(16:1(9Z)/18:1(9Z)/20:4(5Z,8Z,11Z,14Z)/18:1(9Z)) (SMP0077916); Cardiolipin Biosynthesis CL(16:1(9Z)/18:1(9Z)/20:4(5Z,8Z,11Z,14Z)/20:4(5Z,8Z,11Z,14Z)) (SMP0077917); Cardiolipin Biosynthesis CL(16:1(9Z)/18:1(9Z)/22:5(4Z,7Z,10Z,13Z,16Z)/16:1(9Z)) (SMP0077918); Cardiolipin Biosynthesis CL(16:1(9Z)/18:1(9Z)/22:5(4Z,7Z,10Z,13Z,16Z)/18:1(11Z)) (SMP0077919); Cardiolipin Biosynthesis CL(16:1(9Z)/18:1(9Z)/22:5(4Z,7Z,10Z,13Z,16Z)/18:1(9Z)) (SMP0077920); Cardiolipin Biosynthesis CL(16:1(9Z)/18:1(9Z)/22:5(4Z,7Z,10Z,13Z,16Z)/22:5(4Z,7Z,10Z,13Z,16Z)) (SMP0077921); Cardiolipin Biosynthesis CL(16:1(9Z)/18:1(9Z)/22:5(4Z,7Z,10Z,13Z,16Z)/22:5(7Z,10Z,13Z,16Z,19Z)) (SMP0077922); Cardiolipin Biosynthesis CL(16:1(9Z)/18:1(9Z)/22:5(7Z,10Z,13Z,16Z,19Z)/16:1(9Z)) (SMP0077923); Cardiolipin Biosynthesis CL(16:1(9Z)/18:1(9Z)/22:5(7Z,10Z,13Z,16Z,19Z)/18:1(11Z)) (SMP0077924); Cardiolipin Biosynthesis CL(16:1(9Z)/18:1(9Z)/22:5(7Z,10Z,13Z,16Z,19Z)/18:1(9Z)) (SMP0077925); Cardiolipin Biosynthesis CL(16:1(9Z)/18:1(9Z)/22:5(7Z,10Z,13Z,16Z,19Z)/22:5(4Z,7Z,10Z,13Z,16Z)) (SMP0077926); Cardiolipin Biosynthesis CL(16:1(9Z)/18:1(9Z)/22:5(7Z,10Z,13Z,16Z,19Z)/22:5(7Z,10Z,13Z,16Z,19Z)) (SMP0077927); Cardiolipin Biosynthesis CL(16:1(9Z)/18:1(9Z)/22:6(4Z,7Z,10Z,13Z,16Z,19Z)/16:1(9Z)) (SMP0077928); Cardiolipin Biosynthesis CL(16:1(9Z)/18:1(9Z)/22:6(4Z,7Z,10Z,13Z,16Z,19Z)/18:1(11Z)) (SMP0077929); Cardiolipin Biosynthesis CL(16:1(9Z)/18:1(9Z)/22:6(4Z,7Z,10Z,13Z,16Z,19Z)/18:1(9Z)) (SMP0077930); Cardiolipin Biosynthesis CL(16:1(9Z)/18:1(9Z)/22:6(4Z,7Z,10Z,13Z,16Z,19Z)/22:6(4Z,7Z,10Z,13Z,16Z,19Z)) (SMP0077931); Cardiolipin Biosynthesis CL(16:1(9Z)/18:2(9Z,12Z)/16:1(9Z)/18:2(9Z,12Z)) (SMP0077932); Cardiolipin Biosynthesis CL(16:1(9Z)/18:2(9Z,12Z)/16:1(9Z)/20:4(5Z,8Z,11Z,14Z)) (SMP0077933); Cardiolipin Biosynthesis CL(16:1(9Z)/18:2(9Z,12Z)/16:1(9Z)/22:5(4Z,7Z,10Z,13Z,16Z)) (SMP0077934); Cardiolipin Biosynthesis CL(16:1(9Z)/18:2(9Z,12Z)/16:1(9Z)/22:5(7Z,10Z,13Z,16Z,19Z)) (SMP0077935); Cardiolipin Biosynthesis CL(16:1(9Z)/18:2(9Z,12Z)/16:1(9Z)/22:6(4Z,7Z,10Z,13Z,16Z,19Z)) (SMP0077936); Cardiolipin Biosynthesis CL(16:1(9Z)/18:2(9Z,12Z)/18:1(11Z)/16:1(9Z)) (SMP0077937); Cardiolipin Biosynthesis CL(16:1(9Z)/18:2(9Z,12Z)/18:1(11Z)/18:1(11Z)) (SMP0077938); Cardiolipin Biosynthesis CL(16:1(9Z)/18:2(9Z,12Z)/18:1(11Z)/18:1(9Z)) (SMP0077939); Cardiolipin Biosynthesis CL(16:1(9Z)/18:2(9Z,12Z)/18:1(11Z)/18:2(9Z,12Z)) (SMP0077940); Cardiolipin Biosynthesis CL(16:1(9Z)/18:2(9Z,12Z)/18:1(9Z)/16:1(9Z)) (SMP0077941); Cardiolipin Biosynthesis CL(16:1(9Z)/18:2(9Z,12Z)/18:1(9Z)/18:1(11Z)) (SMP0077942); Cardiolipin Biosynthesis CL(16:1(9Z)/18:2(9Z,12Z)/18:1(9Z)/18:1(9Z)) (SMP0077943); Cardiolipin Biosynthesis CL(16:1(9Z)/18:2(9Z,12Z)/18:1(9Z)/18:2(9Z,12Z)) (SMP0077944); Cardiolipin Biosynthesis CL(16:1(9Z)/18:2(9Z,12Z)/18:2(9Z,12Z)/16:0) (SMP0077945); Cardiolipin Biosynthesis CL(16:1(9Z)/18:2(9Z,12Z)/18:2(9Z,12Z)/16:1(9Z)) (SMP0077946); Cardiolipin Biosynthesis CL(16:1(9Z)/18:2(9Z,12Z)/18:2(9Z,12Z)/18:0) (SMP0077947); Cardiolipin Biosynthesis CL(16:1(9Z)/18:2(9Z,12Z)/18:2(9Z,12Z)/18:1(11Z)) (SMP0077948); Cardiolipin Biosynthesis CL(16:1(9Z)/18:2(9Z,12Z)/18:2(9Z,12Z)/18:1(9Z)) (SMP0077949); Cardiolipin Biosynthesis CL(16:1(9Z)/18:2(9Z,12Z)/18:2(9Z,12Z)/18:2(9Z,12Z)) (SMP0077950); Cardiolipin Biosynthesis CL(16:1(9Z)/18:2(9Z,12Z)/18:2(9Z,12Z)/20:4(5Z,8Z,11Z,14Z)) (SMP0077951); Cardiolipin Biosynthesis CL(16:1(9Z)/18:2(9Z,12Z)/18:2(9Z,12Z)/22:5(4Z,7Z,10Z,13Z,16Z)) (SMP0077952); Cardiolipin Biosynthesis CL(16:1(9Z)/18:2(9Z,12Z)/18:2(9Z,12Z)/22:5(7Z,10Z,13Z,16Z,19Z)) (SMP0077953); Cardiolipin Biosynthesis CL(16:1(9Z)/18:2(9Z,12Z)/18:2(9Z,12Z)/22:6(4Z,7Z,10Z,13Z,16Z,19Z)) (SMP0077954); Cardiolipin Biosynthesis CL(16:1(9Z)/18:2(9Z,12Z)/20:4(5Z,8Z,11Z,14Z)/16:1(9Z)) (SMP0077955); Cardiolipin Biosynthesis CL(16:1(9Z)/18:2(9Z,12Z)/20:4(5Z,8Z,11Z,14Z)/18:2(9Z,12Z)) (SMP0077956); Cardiolipin Biosynthesis CL(16:1(9Z)/18:2(9Z,12Z)/20:4(5Z,8Z,11Z,14Z)/20:4(5Z,8Z,11Z,14Z)) (SMP0077957); Cardiolipin Biosynthesis CL(16:1(9Z)/18:2(9Z,12Z)/22:5(4Z,7Z,10Z,13Z,16Z)/16:1(9Z)) (SMP0077958); Cardiolipin Biosynthesis CL(16:1(9Z)/18:2(9Z,12Z)/22:5(4Z,7Z,10Z,13Z,16Z)/18:2(9Z,12Z)) (SMP0077959); Cardiolipin Biosynthesis CL(16:1(9Z)/18:2(9Z,12Z)/22:5(4Z,7Z,10Z,13Z,16Z)/22:5(4Z,7Z,10Z,13Z,16Z)) (SMP0077960); Cardiolipin Biosynthesis CL(16:1(9Z)/18:2(9Z,12Z)/22:5(4Z,7Z,10Z,13Z,16Z)/22:5(7Z,10Z,13Z,16Z,19Z)) (SMP0077961); Cardiolipin Biosynthesis CL(16:1(9Z)/18:2(9Z,12Z)/22:5(7Z,10Z,13Z,16Z,19Z)/16:1(9Z)) (SMP0077962); Cardiolipin Biosynthesis CL(16:1(9Z)/18:2(9Z,12Z)/22:5(7Z,10Z,13Z,16Z,19Z)/18:2(9Z,12Z)) (SMP0077963); Cardiolipin Biosynthesis CL(16:1(9Z)/18:2(9Z,12Z)/22:5(7Z,10Z,13Z,16Z,19Z)/22:5(4Z,7Z,10Z,13Z,16Z)) (SMP0077964); Cardiolipin Biosynthesis CL(16:1(9Z)/18:2(9Z,12Z)/22:5(7Z,10Z,13Z,16Z,19Z)/22:5(7Z,10Z,13Z,16Z,19Z)) (SMP0077965); Cardiolipin Biosynthesis CL(16:1(9Z)/18:2(9Z,12Z)/22:6(4Z,7Z,10Z,13Z,16Z,19Z)/16:1(9Z)) (SMP0077966); Cardiolipin Biosynthesis CL(16:1(9Z)/18:2(9Z,12Z)/22:6(4Z,7Z,10Z,13Z,16Z,19Z)/18:2(9Z,12Z)) (SMP0077967); Cardiolipin Biosynthesis CL(16:1(9Z)/18:2(9Z,12Z)/22:6(4Z,7Z,10Z,13Z,16Z,19Z)/22:6(4Z,7Z,10Z,13Z,16Z,19Z)) (SMP0077968); Cardiolipin Biosynthesis CL(16:1(9Z)/20:4(5Z,8Z,11Z,14Z)/16:1(9Z)/20:4(5Z,8Z,11Z,14Z)) (SMP0077969); Cardiolipin Biosynthesis CL(16:1(9Z)/20:4(5Z,8Z,11Z,14Z)/16:1(9Z)/22:5(4Z,7Z,10Z,13Z,16Z)) (SMP0077970); Cardiolipin Biosynthesis CL(16:1(9Z)/20:4(5Z,8Z,11Z,14Z)/16:1(9Z)/22:5(7Z,10Z,13Z,16Z,19Z)) (SMP0077971); Cardiolipin Biosynthesis CL(16:1(9Z)/20:4(5Z,8Z,11Z,14Z)/16:1(9Z)/22:6(4Z,7Z,10Z,13Z,16Z,19Z)) (SMP0077972); Cardiolipin Biosynthesis CL(16:1(9Z)/20:4(5Z,8Z,11Z,14Z)/18:1(11Z)/16:1(9Z)) (SMP0077973); Cardiolipin Biosynthesis CL(16:1(9Z)/20:4(5Z,8Z,11Z,14Z)/18:1(11Z)/18:1(11Z)) (SMP0077974); Cardiolipin Biosynthesis CL(16:1(9Z)/20:4(5Z,8Z,11Z,14Z)/18:1(11Z)/18:1(9Z)) (SMP0077975); Cardiolipin Biosynthesis CL(16:1(9Z)/20:4(5Z,8Z,11Z,14Z)/18:1(11Z)/20:4(5Z,8Z,11Z,14Z)) (SMP0077976); Cardiolipin Biosynthesis CL(16:1(9Z)/20:4(5Z,8Z,11Z,14Z)/18:1(9Z)/16:1(9Z)) (SMP0077977); Cardiolipin Biosynthesis CL(16:1(9Z)/20:4(5Z,8Z,11Z,14Z)/18:1(9Z)/18:1(11Z)) (SMP0077978); Cardiolipin Biosynthesis CL(16:1(9Z)/20:4(5Z,8Z,11Z,14Z)/18:1(9Z)/18:1(9Z)) (SMP0077979); Cardiolipin Biosynthesis CL(16:1(9Z)/20:4(5Z,8Z,11Z,14Z)/18:1(9Z)/20:4(5Z,8Z,11Z,14Z)) (SMP0077980); Cardiolipin Biosynthesis CL(16:1(9Z)/20:4(5Z,8Z,11Z,14Z)/18:2(9Z,12Z)/16:1(9Z)) (SMP0077981); Cardiolipin Biosynthesis CL(16:1(9Z)/20:4(5Z,8Z,11Z,14Z)/18:2(9Z,12Z)/18:2(9Z,12Z)) (SMP0077982); Cardiolipin Biosynthesis CL(16:1(9Z)/20:4(5Z,8Z,11Z,14Z)/18:2(9Z,12Z)/20:4(5Z,8Z,11Z,14Z)) (SMP0077983); Cardiolipin Biosynthesis CL(16:1(9Z)/20:4(5Z,8Z,11Z,14Z)/20:4(5Z,8Z,11Z,14Z)/16:0) (SMP0077984); Cardiolipin Biosynthesis CL(16:1(9Z)/20:4(5Z,8Z,11Z,14Z)/20:4(5Z,8Z,11Z,14Z)/16:1(9Z)) (SMP0077985); Cardiolipin Biosynthesis CL(16:1(9Z)/20:4(5Z,8Z,11Z,14Z)/20:4(5Z,8Z,11Z,14Z)/18:0) (SMP0077986); Cardiolipin Biosynthesis CL(16:1(9Z)/20:4(5Z,8Z,11Z,14Z)/20:4(5Z,8Z,11Z,14Z)/18:1(11Z)) (SMP0077987); Cardiolipin Biosynthesis CL(16:1(9Z)/20:4(5Z,8Z,11Z,14Z)/20:4(5Z,8Z,11Z,14Z)/18:1(9Z)) (SMP0077988); Cardiolipin Biosynthesis CL(16:1(9Z)/20:4(5Z,8Z,11Z,14Z)/20:4(5Z,8Z,11Z,14Z)/18:2(9Z,12Z)) (SMP0077989); Cardiolipin Biosynthesis CL(16:1(9Z)/20:4(5Z,8Z,11Z,14Z)/20:4(5Z,8Z,11Z,14Z)/20:4(5Z,8Z,11Z,14Z)) (SMP0077990); Cardiolipin Biosynthesis CL(16:1(9Z)/20:4(5Z,8Z,11Z,14Z)/20:4(5Z,8Z,11Z,14Z)/22:5(4Z,7Z,10Z,13Z,16Z)) (SMP0077991); Cardiolipin Biosynthesis CL(16:1(9Z)/20:4(5Z,8Z,11Z,14Z)/20:4(5Z,8Z,11Z,14Z)/22:5(7Z,10Z,13Z,16Z,19Z)) (SMP0077992); Cardiolipin Biosynthesis CL(16:1(9Z)/20:4(5Z,8Z,11Z,14Z)/20:4(5Z,8Z,11Z,14Z)/22:6(4Z,7Z,10Z,13Z,16Z,19Z)) (SMP0077993); Cardiolipin Biosynthesis CL(16:1(9Z)/20:4(5Z,8Z,11Z,14Z)/22:5(4Z,7Z,10Z,13Z,16Z)/16:1(9Z)) (SMP0077994); Cardiolipin Biosynthesis CL(16:1(9Z)/20:4(5Z,8Z,11Z,14Z)/22:5(4Z,7Z,10Z,13Z,16Z)/20:4(5Z,8Z,11Z,14Z)) (SMP0077995); Cardiolipin Biosynthesis CL(16:1(9Z)/20:4(5Z,8Z,11Z,14Z)/22:5(4Z,7Z,10Z,13Z,16Z)/22:5(4Z,7Z,10Z,13Z,16Z)) (SMP0077996); Cardiolipin Biosynthesis CL(16:1(9Z)/20:4(5Z,8Z,11Z,14Z)/22:5(4Z,7Z,10Z,13Z,16Z)/22:5(7Z,10Z,13Z,16Z,19Z)) (SMP0077997); Cardiolipin Biosynthesis CL(16:1(9Z)/20:4(5Z,8Z,11Z,14Z)/22:5(7Z,10Z,13Z,16Z,19Z)/16:1(9Z)) (SMP0077998); Cardiolipin Biosynthesis CL(16:1(9Z)/20:4(5Z,8Z,11Z,14Z)/22:5(7Z,10Z,13Z,16Z,19Z)/20:4(5Z,8Z,11Z,14Z)) (SMP0077999); Cardiolipin Biosynthesis CL(16:1(9Z)/20:4(5Z,8Z,11Z,14Z)/22:5(7Z,10Z,13Z,16Z,19Z)/22:5(4Z,7Z,10Z,13Z,16Z)) (SMP0078000); Cardiolipin Biosynthesis CL(16:1(9Z)/20:4(5Z,8Z,11Z,14Z)/22:5(7Z,10Z,13Z,16Z,19Z)/22:5(7Z,10Z,13Z,16Z,19Z)) (SMP0078001); Cardiolipin Biosynthesis CL(16:1(9Z)/20:4(5Z,8Z,11Z,14Z)/22:6(4Z,7Z,10Z,13Z,16Z,19Z)/16:1(9Z)) (SMP0078002); Cardiolipin Biosynthesis CL(16:1(9Z)/20:4(5Z,8Z,11Z,14Z)/22:6(4Z,7Z,10Z,13Z,16Z,19Z)/20:4(5Z,8Z,11Z,14Z)) (SMP0078003); Cardiolipin Biosynthesis CL(16:1(9Z)/20:4(5Z,8Z,11Z,14Z)/22:6(4Z,7Z,10Z,13Z,16Z,19Z)/22:6(4Z,7Z,10Z,13Z,16Z,19Z)) (SMP0078004); Cardiolipin Biosynthesis CL(16:1(9Z)/22:5(4Z,7Z,10Z,13Z,16Z)/16:1(9Z)/22:5(4Z,7Z,10Z,13Z,16Z)) (SMP0078005); Cardiolipin Biosynthesis CL(16:1(9Z)/22:5(4Z,7Z,10Z,13Z,16Z)/16:1(9Z)/22:5(7Z,10Z,13Z,16Z,19Z)) (SMP0078006); Cardiolipin Biosynthesis CL(16:1(9Z)/22:5(4Z,7Z,10Z,13Z,16Z)/16:1(9Z)/22:6(4Z,7Z,10Z,13Z,16Z,19Z)) (SMP0078007); Cardiolipin Biosynthesis CL(16:1(9Z)/22:5(4Z,7Z,10Z,13Z,16Z)/18:1(11Z)/16:1(9Z)) (SMP0078008); Cardiolipin Biosynthesis CL(16:1(9Z)/22:5(4Z,7Z,10Z,13Z,16Z)/18:1(11Z)/18:1(11Z)) (SMP0078009); Cardiolipin Biosynthesis CL(16:1(9Z)/22:5(4Z,7Z,10Z,13Z,16Z)/18:1(11Z)/18:1(9Z)) (SMP0078010); Cardiolipin Biosynthesis CL(16:1(9Z)/22:5(4Z,7Z,10Z,13Z,16Z)/18:1(11Z)/22:5(4Z,7Z,10Z,13Z,16Z)) (SMP0078011); Cardiolipin Biosynthesis CL(16:1(9Z)/22:5(4Z,7Z,10Z,13Z,16Z)/18:1(11Z)/22:5(7Z,10Z,13Z,16Z,19Z)) (SMP0078012); Cardiolipin Biosynthesis CL(16:1(9Z)/22:5(4Z,7Z,10Z,13Z,16Z)/18:1(9Z)/16:1(9Z)) (SMP0078013); Cardiolipin Biosynthesis CL(16:1(9Z)/22:5(4Z,7Z,10Z,13Z,16Z)/18:1(9Z)/18:1(11Z)) (SMP0078014); Cardiolipin Biosynthesis CL(16:1(9Z)/22:5(4Z,7Z,10Z,13Z,16Z)/18:1(9Z)/18:1(9Z)) (SMP0078015); Cardiolipin Biosynthesis CL(16:1(9Z)/22:5(4Z,7Z,10Z,13Z,16Z)/18:1(9Z)/22:5(4Z,7Z,10Z,13Z,16Z)) (SMP0078016); Cardiolipin Biosynthesis CL(16:1(9Z)/22:5(4Z,7Z,10Z,13Z,16Z)/18:1(9Z)/22:5(7Z,10Z,13Z,16Z,19Z)) (SMP0078017); Cardiolipin Biosynthesis CL(16:1(9Z)/22:5(4Z,7Z,10Z,13Z,16Z)/18:2(9Z,12Z)/16:1(9Z)) (SMP0078018); Cardiolipin Biosynthesis CL(16:1(9Z)/22:5(4Z,7Z,10Z,13Z,16Z)/18:2(9Z,12Z)/18:2(9Z,12Z)) (SMP0078019); Cardiolipin Biosynthesis CL(16:1(9Z)/22:5(4Z,7Z,10Z,13Z,16Z)/18:2(9Z,12Z)/22:5(4Z,7Z,10Z,13Z,16Z)) (SMP0078020); Cardiolipin Biosynthesis CL(16:1(9Z)/22:5(4Z,7Z,10Z,13Z,16Z)/18:2(9Z,12Z)/22:5(7Z,10Z,13Z,16Z,19Z)) (SMP0078021); Cardiolipin Biosynthesis CL(16:1(9Z)/22:5(4Z,7Z,10Z,13Z,16Z)/20:4(5Z,8Z,11Z,14Z)/16:1(9Z)) (SMP0078022); Cardiolipin Biosynthesis CL(16:1(9Z)/22:5(4Z,7Z,10Z,13Z,16Z)/20:4(5Z,8Z,11Z,14Z)/20:4(5Z,8Z,11Z,14Z)) (SMP0078023); Cardiolipin Biosynthesis CL(16:1(9Z)/22:5(4Z,7Z,10Z,13Z,16Z)/20:4(5Z,8Z,11Z,14Z)/22:5(4Z,7Z,10Z,13Z,16Z)) (SMP0078024); Cardiolipin Biosynthesis CL(16:1(9Z)/22:5(4Z,7Z,10Z,13Z,16Z)/20:4(5Z,8Z,11Z,14Z)/22:5(7Z,10Z,13Z,16Z,19Z)) (SMP0078025); Cardiolipin Biosynthesis CL(16:1(9Z)/22:5(4Z,7Z,10Z,13Z,16Z)/22:5(4Z,7Z,10Z,13Z,16Z)/16:0) (SMP0078026); Cardiolipin Biosynthesis CL(16:1(9Z)/22:5(4Z,7Z,10Z,13Z,16Z)/22:5(4Z,7Z,10Z,13Z,16Z)/16:1(9Z)) (SMP0078027); Cardiolipin Biosynthesis CL(16:1(9Z)/22:5(4Z,7Z,10Z,13Z,16Z)/22:5(4Z,7Z,10Z,13Z,16Z)/18:0) (SMP0078028); Cardiolipin Biosynthesis CL(16:1(9Z)/22:5(4Z,7Z,10Z,13Z,16Z)/22:5(4Z,7Z,10Z,13Z,16Z)/18:1(11Z)) (SMP0078029); Cardiolipin Biosynthesis CL(16:1(9Z)/22:5(4Z,7Z,10Z,13Z,16Z)/22:5(4Z,7Z,10Z,13Z,16Z)/18:1(9Z)) (SMP0078030); Cardiolipin Biosynthesis CL(16:1(9Z)/22:5(4Z,7Z,10Z,13Z,16Z)/22:5(4Z,7Z,10Z,13Z,16Z)/18:2(9Z,12Z)) (SMP0078031); Cardiolipin Biosynthesis CL(16:1(9Z)/22:5(4Z,7Z,10Z,13Z,16Z)/22:5(4Z,7Z,10Z,13Z,16Z)/20:4(5Z,8Z,11Z,14Z)) (SMP0078032); Cardiolipin Biosynthesis CL(16:1(9Z)/22:5(4Z,7Z,10Z,13Z,16Z)/22:5(4Z,7Z,10Z,13Z,16Z)/22:5(4Z,7Z,10Z,13Z,16Z)) (SMP0078033); Cardiolipin Biosynthesis CL(16:1(9Z)/22:5(4Z,7Z,10Z,13Z,16Z)/22:5(4Z,7Z,10Z,13Z,16Z)/22:5(7Z,10Z,13Z,16Z,19Z)) (SMP0078034); Cardiolipin Biosynthesis CL(16:1(9Z)/22:5(4Z,7Z,10Z,13Z,16Z)/22:5(4Z,7Z,10Z,13Z,16Z)/22:6(4Z,7Z,10Z,13Z,16Z,19Z)) (SMP0078035); Cardiolipin Biosynthesis CL(16:1(9Z)/22:5(4Z,7Z,10Z,13Z,16Z)/22:5(7Z,10Z,13Z,16Z,19Z)/16:0) (SMP0078036); Cardiolipin Biosynthesis CL(16:1(9Z)/22:5(4Z,7Z,10Z,13Z,16Z)/22:5(7Z,10Z,13Z,16Z,19Z)/16:1(9Z)) (SMP0078037); Cardiolipin Biosynthesis CL(16:1(9Z)/22:5(4Z,7Z,10Z,13Z,16Z)/22:5(7Z,10Z,13Z,16Z,19Z)/18:0) (SMP0078038); Cardiolipin Biosynthesis CL(16:1(9Z)/22:5(4Z,7Z,10Z,13Z,16Z)/22:5(7Z,10Z,13Z,16Z,19Z)/18:1(11Z)) (SMP0078039); Cardiolipin Biosynthesis CL(16:1(9Z)/22:5(4Z,7Z,10Z,13Z,16Z)/22:5(7Z,10Z,13Z,16Z,19Z)/18:1(9Z)) (SMP0078040); Cardiolipin Biosynthesis CL(16:1(9Z)/22:5(4Z,7Z,10Z,13Z,16Z)/22:5(7Z,10Z,13Z,16Z,19Z)/18:2(9Z,12Z)) (SMP0078041); Cardiolipin Biosynthesis CL(16:1(9Z)/22:5(4Z,7Z,10Z,13Z,16Z)/22:5(7Z,10Z,13Z,16Z,19Z)/20:4(5Z,8Z,11Z,14Z)) (SMP0078042); Cardiolipin Biosynthesis CL(16:1(9Z)/22:5(4Z,7Z,10Z,13Z,16Z)/22:5(7Z,10Z,13Z,16Z,19Z)/22:5(4Z,7Z,10Z,13Z,16Z)) (SMP0078043); Cardiolipin Biosynthesis CL(16:1(9Z)/22:5(4Z,7Z,10Z,13Z,16Z)/22:5(7Z,10Z,13Z,16Z,19Z)/22:5(7Z,10Z,13Z,16Z,19Z)) (SMP0078044); Cardiolipin Biosynthesis CL(16:1(9Z)/22:5(4Z,7Z,10Z,13Z,16Z)/22:5(7Z,10Z,13Z,16Z,19Z)/22:6(4Z,7Z,10Z,13Z,16Z,19Z)) (SMP0078045); Cardiolipin Biosynthesis CL(16:1(9Z)/22:5(4Z,7Z,10Z,13Z,16Z)/22:6(4Z,7Z,10Z,13Z,16Z,19Z)/16:1(9Z)) (SMP0078046); Cardiolipin Biosynthesis CL(16:1(9Z)/22:5(4Z,7Z,10Z,13Z,16Z)/22:6(4Z,7Z,10Z,13Z,16Z,19Z)/22:5(4Z,7Z,10Z,13Z,16Z)) (SMP0078047); Cardiolipin Biosynthesis CL(16:1(9Z)/22:5(4Z,7Z,10Z,13Z,16Z)/22:6(4Z,7Z,10Z,13Z,16Z,19Z)/22:5(7Z,10Z,13Z,16Z,19Z)) (SMP0078048); Cardiolipin Biosynthesis CL(16:1(9Z)/22:5(4Z,7Z,10Z,13Z,16Z)/22:6(4Z,7Z,10Z,13Z,16Z,19Z)/22:6(4Z,7Z,10Z,13Z,16Z,19Z)) (SMP0078049); Cardiolipin Biosynthesis CL(16:1(9Z)/22:5(7Z,10Z,13Z,16Z,19Z)/16:1(9Z)/22:5(7Z,10Z,13Z,16Z,19Z)) (SMP0078050); Cardiolipin Biosynthesis CL(16:1(9Z)/22:5(7Z,10Z,13Z,16Z,19Z)/16:1(9Z)/22:6(4Z,7Z,10Z,13Z,16Z,19Z)) (SMP0078051); Cardiolipin Biosynthesis CL(16:1(9Z)/22:5(7Z,10Z,13Z,16Z,19Z)/18:1(11Z)/16:1(9Z)) (SMP0078052); Cardiolipin Biosynthesis CL(16:1(9Z)/22:5(7Z,10Z,13Z,16Z,19Z)/18:1(11Z)/18:1(11Z)) (SMP0078053); Cardiolipin Biosynthesis CL(16:1(9Z)/22:5(7Z,10Z,13Z,16Z,19Z)/18:1(11Z)/18:1(9Z)) (SMP0078054); Cardiolipin Biosynthesis CL(16:1(9Z)/22:5(7Z,10Z,13Z,16Z,19Z)/18:1(11Z)/22:5(4Z,7Z,10Z,13Z,16Z)) (SMP0078055); Cardiolipin Biosynthesis CL(16:1(9Z)/22:5(7Z,10Z,13Z,16Z,19Z)/18:1(11Z)/22:5(7Z,10Z,13Z,16Z,19Z)) (SMP0078056); Cardiolipin Biosynthesis CL(16:1(9Z)/22:5(7Z,10Z,13Z,16Z,19Z)/18:1(9Z)/16:1(9Z)) (SMP0078057); Cardiolipin Biosynthesis CL(16:1(9Z)/22:5(7Z,10Z,13Z,16Z,19Z)/18:1(9Z)/18:1(11Z)) (SMP0078058); Cardiolipin Biosynthesis CL(16:1(9Z)/22:5(7Z,10Z,13Z,16Z,19Z)/18:1(9Z)/18:1(9Z)) (SMP0078059); Cardiolipin Biosynthesis CL(16:1(9Z)/22:5(7Z,10Z,13Z,16Z,19Z)/18:1(9Z)/22:5(4Z,7Z,10Z,13Z,16Z)) (SMP0078060); Cardiolipin Biosynthesis CL(16:1(9Z)/22:5(7Z,10Z,13Z,16Z,19Z)/18:1(9Z)/22:5(7Z,10Z,13Z,16Z,19Z)) (SMP0078061); Cardiolipin Biosynthesis CL(16:1(9Z)/22:5(7Z,10Z,13Z,16Z,19Z)/18:2(9Z,12Z)/16:1(9Z)) (SMP0078062); Cardiolipin Biosynthesis CL(16:1(9Z)/22:5(7Z,10Z,13Z,16Z,19Z)/18:2(9Z,12Z)/18:2(9Z,12Z)) (SMP0078063); Cardiolipin Biosynthesis CL(16:1(9Z)/22:5(7Z,10Z,13Z,16Z,19Z)/18:2(9Z,12Z)/22:5(4Z,7Z,10Z,13Z,16Z)) (SMP0078064); Cardiolipin Biosynthesis CL(16:1(9Z)/22:5(7Z,10Z,13Z,16Z,19Z)/18:2(9Z,12Z)/22:5(7Z,10Z,13Z,16Z,19Z)) (SMP0078065); Cardiolipin Biosynthesis CL(16:1(9Z)/22:5(7Z,10Z,13Z,16Z,19Z)/20:4(5Z,8Z,11Z,14Z)/16:1(9Z)) (SMP0078066); Cardiolipin Biosynthesis CL(16:1(9Z)/22:5(7Z,10Z,13Z,16Z,19Z)/20:4(5Z,8Z,11Z,14Z)/20:4(5Z,8Z,11Z,14Z)) (SMP0078067); Cardiolipin Biosynthesis CL(16:1(9Z)/22:5(7Z,10Z,13Z,16Z,19Z)/20:4(5Z,8Z,11Z,14Z)/22:5(4Z,7Z,10Z,13Z,16Z)) (SMP0078068); Cardiolipin Biosynthesis CL(16:1(9Z)/22:5(7Z,10Z,13Z,16Z,19Z)/20:4(5Z,8Z,11Z,14Z)/22:5(7Z,10Z,13Z,16Z,19Z)) (SMP0078069); Cardiolipin Biosynthesis CL(16:1(9Z)/22:5(7Z,10Z,13Z,16Z,19Z)/22:5(4Z,7Z,10Z,13Z,16Z)/16:0) (SMP0078070); Cardiolipin Biosynthesis CL(16:1(9Z)/22:5(7Z,10Z,13Z,16Z,19Z)/22:5(4Z,7Z,10Z,13Z,16Z)/16:1(9Z)) (SMP0078071); Cardiolipin Biosynthesis CL(16:1(9Z)/22:5(7Z,10Z,13Z,16Z,19Z)/22:5(4Z,7Z,10Z,13Z,16Z)/18:0) (SMP0078072); Cardiolipin Biosynthesis CL(16:1(9Z)/22:5(7Z,10Z,13Z,16Z,19Z)/22:5(4Z,7Z,10Z,13Z,16Z)/18:1(11Z)) (SMP0078073); Cardiolipin Biosynthesis CL(16:1(9Z)/22:5(7Z,10Z,13Z,16Z,19Z)/22:5(4Z,7Z,10Z,13Z,16Z)/18:1(9Z)) (SMP0078074); Cardiolipin Biosynthesis CL(16:1(9Z)/22:5(7Z,10Z,13Z,16Z,19Z)/22:5(4Z,7Z,10Z,13Z,16Z)/18:2(9Z,12Z)) (SMP0078075); Cardiolipin Biosynthesis CL(16:1(9Z)/22:5(7Z,10Z,13Z,16Z,19Z)/22:5(4Z,7Z,10Z,13Z,16Z)/20:4(5Z,8Z,11Z,14Z)) (SMP0078076); Cardiolipin Biosynthesis CL(16:1(9Z)/22:5(7Z,10Z,13Z,16Z,19Z)/22:5(4Z,7Z,10Z,13Z,16Z)/22:5(4Z,7Z,10Z,13Z,16Z)) (SMP0078077); Cardiolipin Biosynthesis CL(16:1(9Z)/22:5(7Z,10Z,13Z,16Z,19Z)/22:5(4Z,7Z,10Z,13Z,16Z)/22:5(7Z,10Z,13Z,16Z,19Z)) (SMP0078078); Cardiolipin Biosynthesis CL(16:1(9Z)/22:5(7Z,10Z,13Z,16Z,19Z)/22:5(4Z,7Z,10Z,13Z,16Z)/22:6(4Z,7Z,10Z,13Z,16Z,19Z)) (SMP0078079); Cardiolipin Biosynthesis CL(16:1(9Z)/22:5(7Z,10Z,13Z,16Z,19Z)/22:5(7Z,10Z,13Z,16Z,19Z)/16:0) (SMP0078080); Cardiolipin Biosynthesis CL(16:1(9Z)/22:5(7Z,10Z,13Z,16Z,19Z)/22:5(7Z,10Z,13Z,16Z,19Z)/16:1(9Z)) (SMP0078081); Cardiolipin Biosynthesis CL(16:1(9Z)/22:5(7Z,10Z,13Z,16Z,19Z)/22:5(7Z,10Z,13Z,16Z,19Z)/18:0) (SMP0078082); Cardiolipin Biosynthesis CL(16:1(9Z)/22:5(7Z,10Z,13Z,16Z,19Z)/22:5(7Z,10Z,13Z,16Z,19Z)/18:1(11Z)) (SMP0078083); Cardiolipin Biosynthesis CL(16:1(9Z)/22:5(7Z,10Z,13Z,16Z,19Z)/22:5(7Z,10Z,13Z,16Z,19Z)/18:1(9Z)) (SMP0078084); Cardiolipin Biosynthesis CL(16:1(9Z)/22:5(7Z,10Z,13Z,16Z,19Z)/22:5(7Z,10Z,13Z,16Z,19Z)/18:2(9Z,12Z)) (SMP0078085); Cardiolipin Biosynthesis CL(16:1(9Z)/22:5(7Z,10Z,13Z,16Z,19Z)/22:5(7Z,10Z,13Z,16Z,19Z)/20:4(5Z,8Z,11Z,14Z)) (SMP0078086); Cardiolipin Biosynthesis CL(16:1(9Z)/22:5(7Z,10Z,13Z,16Z,19Z)/22:5(7Z,10Z,13Z,16Z,19Z)/22:5(4Z,7Z,10Z,13Z,16Z)) (SMP0078087); Cardiolipin Biosynthesis CL(16:1(9Z)/22:5(7Z,10Z,13Z,16Z,19Z)/22:5(7Z,10Z,13Z,16Z,19Z)/22:5(7Z,10Z,13Z,16Z,19Z)) (SMP0078088); Cardiolipin Biosynthesis CL(16:1(9Z)/22:5(7Z,10Z,13Z,16Z,19Z)/22:5(7Z,10Z,13Z,16Z,19Z)/22:6(4Z,7Z,10Z,13Z,16Z,19Z)) (SMP0078089); Cardiolipin Biosynthesis CL(16:1(9Z)/22:5(7Z,10Z,13Z,16Z,19Z)/22:6(4Z,7Z,10Z,13Z,16Z,19Z)/16:1(9Z)) (SMP0078090); Cardiolipin Biosynthesis CL(16:1(9Z)/22:5(7Z,10Z,13Z,16Z,19Z)/22:6(4Z,7Z,10Z,13Z,16Z,19Z)/22:5(4Z,7Z,10Z,13Z,16Z)) (SMP0078091); Cardiolipin Biosynthesis CL(16:1(9Z)/22:5(7Z,10Z,13Z,16Z,19Z)/22:6(4Z,7Z,10Z,13Z,16Z,19Z)/22:5(7Z,10Z,13Z,16Z,19Z)) (SMP0078092); Cardiolipin Biosynthesis CL(16:1(9Z)/22:5(7Z,10Z,13Z,16Z,19Z)/22:6(4Z,7Z,10Z,13Z,16Z,19Z)/22:6(4Z,7Z,10Z,13Z,16Z,19Z)) (SMP0078093); Cardiolipin Biosynthesis CL(16:1(9Z)/22:6(4Z,7Z,10Z,13Z,16Z,19Z)/16:1(9Z)/22:6(4Z,7Z,10Z,13Z,16Z,19Z)) (SMP0078094); Cardiolipin Biosynthesis CL(16:1(9Z)/22:6(4Z,7Z,10Z,13Z,16Z,19Z)/18:1(11Z)/16:1(9Z)) (SMP0078095); Cardiolipin Biosynthesis CL(16:1(9Z)/22:6(4Z,7Z,10Z,13Z,16Z,19Z)/18:1(11Z)/18:1(11Z)) (SMP0078096); Cardiolipin Biosynthesis CL(16:1(9Z)/22:6(4Z,7Z,10Z,13Z,16Z,19Z)/18:1(11Z)/18:1(9Z)) (SMP0078097); Cardiolipin Biosynthesis CL(16:1(9Z)/22:6(4Z,7Z,10Z,13Z,16Z,19Z)/18:1(11Z)/22:6(4Z,7Z,10Z,13Z,16Z,19Z)) (SMP0078098); Cardiolipin Biosynthesis CL(16:1(9Z)/22:6(4Z,7Z,10Z,13Z,16Z,19Z)/18:1(9Z)/16:1(9Z)) (SMP0078099); Cardiolipin Biosynthesis CL(16:1(9Z)/22:6(4Z,7Z,10Z,13Z,16Z,19Z)/18:1(9Z)/18:1(11Z)) (SMP0078100); Cardiolipin Biosynthesis CL(16:1(9Z)/22:6(4Z,7Z,10Z,13Z,16Z,19Z)/18:1(9Z)/18:1(9Z)) (SMP0078101); Cardiolipin Biosynthesis CL(16:1(9Z)/22:6(4Z,7Z,10Z,13Z,16Z,19Z)/18:1(9Z)/22:6(4Z,7Z,10Z,13Z,16Z,19Z)) (SMP0078102); Cardiolipin Biosynthesis CL(16:1(9Z)/22:6(4Z,7Z,10Z,13Z,16Z,19Z)/18:2(9Z,12Z)/16:1(9Z)) (SMP0078103); Cardiolipin Biosynthesis CL(16:1(9Z)/22:6(4Z,7Z,10Z,13Z,16Z,19Z)/18:2(9Z,12Z)/18:2(9Z,12Z)) (SMP0078104); Cardiolipin Biosynthesis CL(16:1(9Z)/22:6(4Z,7Z,10Z,13Z,16Z,19Z)/18:2(9Z,12Z)/22:6(4Z,7Z,10Z,13Z,16Z,19Z)) (SMP0078105); Cardiolipin Biosynthesis CL(16:1(9Z)/22:6(4Z,7Z,10Z,13Z,16Z,19Z)/20:4(5Z,8Z,11Z,14Z)/16:1(9Z)) (SMP0078106); Cardiolipin Biosynthesis CL(16:1(9Z)/22:6(4Z,7Z,10Z,13Z,16Z,19Z)/20:4(5Z,8Z,11Z,14Z)/20:4(5Z,8Z,11Z,14Z)) (SMP0078107); Cardiolipin Biosynthesis CL(16:1(9Z)/22:6(4Z,7Z,10Z,13Z,16Z,19Z)/20:4(5Z,8Z,11Z,14Z)/22:6(4Z,7Z,10Z,13Z,16Z,19Z)) (SMP0078108); Cardiolipin Biosynthesis CL(16:1(9Z)/22:6(4Z,7Z,10Z,13Z,16Z,19Z)/22:5(4Z,7Z,10Z,13Z,16Z)/16:1(9Z)) (SMP0078109); Cardiolipin Biosynthesis CL(16:1(9Z)/22:6(4Z,7Z,10Z,13Z,16Z,19Z)/22:5(4Z,7Z,10Z,13Z,16Z)/22:5(4Z,7Z,10Z,13Z,16Z)) (SMP0078110); Cardiolipin Biosynthesis CL(16:1(9Z)/22:6(4Z,7Z,10Z,13Z,16Z,19Z)/22:5(4Z,7Z,10Z,13Z,16Z)/22:5(7Z,10Z,13Z,16Z,19Z)) (SMP0078111)

Protein: Phosphatidate cytidylyltransferase 2 (gene CDS2, UniProt A0JNC1, BMDBP00079) (part 4 of 16)